mogroside IE + UDP-alpha-D-glucose = mogroside IIE + UDP + H(+)
Rhea reaction RHEA:81887

Left side:
- mogroside IE: CHEBI:138975; formula C36H62O9, charge 0; SMILES C[C@H](CC[C@@H](O)C(C)(C)O)[C@H]1CC[C@@]2(C)[C@@H]3CC=C4[C@@H](CC[C@H](O[C@@H]5O[C@H](CO)[C@@H](O)[C@H](O)[C@H]5O)C4(C)C)[C@]3(C)[C@H](O)C[C@]12C
- UDP-alpha-D-glucose [UDP-α-D-glucose(2−)]: CHEBI:58885; formula C15H22N2O17P2, charge -2; SMILES O=c1ccn([C@@H]2O[C@H](COP(=O)([O-])OP(=O)([O-])O[C@H]3O[C@H](CO)[C@@H](O)[C@H](O)[C@H]3O)[C@@H](O)[C@H]2O)c(=O)[nH]1
Right side:
- mogroside IIE [Mogroside II-E]: CHEBI:145198; formula C42H72O14, charge 0; SMILES C[C@H](CC[C@@H](O[C@@H]1O[C@H](CO)[C@@H](O)[C@H](O)[C@H]1O)C(C)(C)O)[C@H]1CC[C@@]2(C)[C@@H]3CC=C4[C@@H](CC[C@H](O[C@@H]5O[C@H](CO)[C@@H](O)[C@H](O)[C@H]5O)C4(C)C)[C@]3(C)[C@H](O)C[C@]12C
- UDP [UDP(3−)]: CHEBI:58223; formula C9H11N2O12P2, charge -3; SMILES O=c1ccn([C@@H]2O[C@H](COP(=O)([O-])OP(=O)([O-])[O-])[C@@H](O)[C@H]2O)c(=O)[nH]1
- H(+) [hydron]: CHEBI:15378; formula H, charge 1; SMILES [H+]
Reaction SMILES (left to right): [H][C@@]12C/C=C3/C(C)(C)[C@@H](O[C@@H]4O[C@H](CO)[C@@H](O)[C@H](O)[C@H]4O)CC[C@@]3([H])[C@]1(C)[C@H](O)C[C@@]1(C)[C@@]2(C)CC[C@]1([H])[C@H](C)CC[C@@H](O)C(C)(C)O.O=C1C=CN([C@@H]2O[C@H](COP(=O)([O-])OP(=O)([O-])O[C@H]3O[C@H](CO)[C@@H](O)[C@H](O)[C@H]3O)[C@@H](O)[C@H]2O)C(=O)N1>>[H][C@@]12CC=C3C(C)(C)[C@@H](O[C@@H]4O[C@H](CO)[C@@H](O)[C@H](O)[C@H]4O)CC[C@@]3([H])[C@]1(C)[C@H](O)C[C@@]1(C)[C@@]2(C)CC[C@]1([H])[C@H](C)CC[C@@H](O[C@@H]1O[C@H](CO)[C@@H](O)[C@H](O)[C@H]1O)C(C)(C)O.O=C1C=CN([C@@H]2O[C@H](COP(=O)([O-])OP(=O)([O-])[O-])[C@@H](O)[C@H]2O)C(=O)N1.[H+]
Status: approved, chemically balanced.

Enzymes curated in Swiss-Prot (1 proteins, 1 organisms):
- Siraitia grosvenorii (Monk's fruit) (Momordica grosvenorii): UGT720-269-1, Mogroside I-A1 synthase (P0DO66; physiological direction left-to-right; experimental; PMID:27821754)

Literature: PMID:36248741, PMID:27821754
